apratoxin A
Homo sapiens, Comparative Toxicogenomics Database, MeSH C442201

Apratoxin A results in increased activity of protein:
- HSF1 (PMID 34170685)
